1-(9Z-octadecenoyl)-sn-glycero-3-phospho-(1'-sn-glycerol) (cpd25202) in ModelSEED biochemistry

formula C24H46O9P, charge -1, mass 510.0; SMILES CCCCCCCC/C=C\CCCCCCCC(=O)OC[C@@H](O)COP(=O)([O-])OC[C@@H](O)CO; InChIKey FQQQKGAFQIIGLQ-SNZQZGEVSA-M

Synonyms: (2S)-2,3-dihydroxypropyl (2R)-2-hydroxy-3-[(9Z)-octadec-9-enoyloxy]propyl phosphate; 1-18:1-lysoPG; 1-18:1-lysophosphatidylglycerol; 1-oleoyl-sn-glycero-3-phospho-(1'-sn-glycerol); PG(18:1(9Z)/0:0); a 1-acyl-sn-glycero-3-phosphoglycerol (n-C18:1)

MetaCyc CPD-8365; ChEBI 72828

Formed in:
- H2O [inside] + ATP [inside] + 1-(9Z-octadecenoyl)-sn-glycero-3-phospho-(1'-sn-glycerol) [inside] => ADP [inside] + Phosphate [inside] + H+ [inside] + 1-(9Z-octadecenoyl)-sn-glycero-3-phospho-(1'-sn-glycerol) [outside] (rxn18293, EC 3.6.3.1)
- H2O + 1,2-di-(9Z-octadecenoyl)-sn-glycero-3-phospho-(1'-sn-glycerol) => H+ + Oleate + 1-(9Z-octadecenoyl)-sn-glycero-3-phospho-(1'-sn-glycerol) (rxn51323)
- 1,2-di-(9Z-octadecenoyl)-sn-glycero-3-phospho-(1'-sn-glycerol) + 1-nonadecanoyl-sn-glycero-3-phosphocholine <=> 1-(9Z-octadecenoyl)-sn-glycero-3-phospho-(1'-sn-glycerol) + 1-nonadecanoyl-2-(9Z-octadecenoyl)-sn-glycero-3-phosphocholine (rxn56334)
Consumed in:
- Palmitoyl-CoA + 1-(9Z-octadecenoyl)-sn-glycero-3-phospho-(1'-sn-glycerol) <=> CoA + 1-18:1-2-16:0-phosphatidylglycerol (rxn50432)
- Oleoyl-CoA + 1-(9Z-octadecenoyl)-sn-glycero-3-phospho-(1'-sn-glycerol) <=> CoA + 1,2-di-(9Z-octadecenoyl)-sn-glycero-3-phospho-(1'-sn-glycerol) (rxn50696)
- Lauroyl-CoA + 1-(9Z-octadecenoyl)-sn-glycero-3-phospho-(1'-sn-glycerol) <=> CoA + 1-(9Z-octadecenoyl)-2-dodecanoyl-sn-glycero-3-phospho-(1'-sn-glycerol) (rxn51112)
- H2O + 1-(9Z-octadecenoyl)-sn-glycero-3-phospho-(1'-sn-glycerol) => H+ + Oleate + sn-glycero-3-phospho-(1'-sn-glycerol) (rxn51943)